A KEGG ortholog group

Pathways:
* Autophagy - yeast (map04138)

This ortholog is autophagy-related protein 16.
KEGG ortholog K08340
Symbol: ATG16

Genes in model organisms:
* Saccharomyces cerevisiae (budding yeast): ATG16
